STE50 (SGD:S000000537)
Organism: Saccharomyces cerevisiae S288C
Type: Gene Ontology causal activity model

Annotated activities:
- STE50 has SAM domain binding [direct assay: PMID 16337230]
- STE50 acts in pheromone response MAPK cascade [mutant phenotype: PMID 8793874]
- STE50 acts in p38MAPK cascade [genetic interaction: PMID 9742096]
- STE50 acts in signal transduction involved in filamentous growth [mutant phenotype: PMID 9738877]
- STE50 acts in osmosensory signaling pathway via Sho1 osmosensor [mutant phenotype: PMID 11370856]
- STE50 has protein kinase regulator activity [direct assay: PMID 10397774]
Other statements:
- STE50 (located in cytoplasm) [direct assay: PMID 9742096]